Type: synthetic organic

Targets:
- Translocator protein [Tspo] (agonist, selective; pKi 9.7; rat; PMID 19217778)
- Translocator protein [TSPO] (agonist, binding; pKi 7.5; human; PMID 21132812)
- Translocator protein [TSPO] (agonist, binding; pKi 8.6; human; PMID 21132812)

Ligand: emapunil